Glutamate 5-kinase (proB, PA4565); also called Gamma-glutamyl kinase, GK

Organism: Pseudomonas aeruginosa PAO1
Location: Cytoplasm
General function: Involved in cellular amino acid biosynthetic process
Specific function: Catalyzes the transfer of a phosphate group to glutamate to form glutamate 5-phosphate which rapidly cyclizes to 5- oxoproline

Reactions
L-Glutamic acid + Adenosine triphosphate + L-Glutamate => Adenosine diphosphate + γ-L-glutamyl 5-phosphate + ADP

Metabolites
Adenosine triphosphate; ADP; L-Glutamate; L-Glutamic acid 5-phosphate; γ-L-glutamyl 5-phosphate

Gene Ontology
Component: cell part; cytoplasm; intracellular part
Function: binding; catalytic activity; glutamate 5-kinase activity; nucleic acid binding; phosphotransferase activity, carboxyl group as acceptor; RNA binding; transferase activity; transferase activity, transferring phosphorus-containing groups
Process: cellular amino acid and derivative metabolic process; cellular amino acid biosynthetic process; cellular amino acid metabolic process; cellular metabolic process; glutamine family amino acid metabolic process; metabolic process; proline biosynthetic process; proline metabolic process